Pathway figure: The potential bioproduction of the pharmaceutical agent sakuranetin, a flavonoid phytoalexin in rice
Paper: The potential bioproduction of the pharmaceutical agent sakuranetin, a flavonoid phytoalexin in rice. Takafumi Shimizu, et al. Bioengineered. 2012 Nov 1;3(6):352-357. PMC3489713, F1

Caption: Figure 1. The final step in the biosynthetic pathway for sakuranetin, a flavonoid phytoalexin in rice, catalyzed by OsNOMT. Sakuranetin is a major rice phytoalexin and a potential pharmaceutical agent.
